thiomarinol biosynthetic gene cluster from Pseudoalteromonas sp. SANK 73390 (MIBiG BGC0001115)

Organism: Pseudoalteromonas sp. SANK 73390 (NCBI taxon 747457)
Biosynthetic class: NRPS, Type I; PKS
Locus: FN689524.1, positions 10748-97600
Annotation: completeness unknown, quality questionable.

Compounds
- thiomarinol: C30H44N2O9S2, 640.2488 Da; SMILES CC(O)C(C)\C=C\CC1COC(C(O)C(\C)=C\C(=O)OCCCCCCCC(=O)NC2=C3SSC=C3NC2=O)C(O)C1O; bioactivity: antibacterial; database ids npatlas:NPA011004, pubchem:5825095

Genes, in cluster order
- tacpB (CBK62717.1; 111 aa, - strand)
- tmpF (CBK62718.1; 750 aa, - strand). predicted role: biosynthetic; domain order PKS_KS(Hybrid-KS)
- tacpD (CBK62719.1; 111 aa, - strand). predicted role: biosynthetic, additional; domain order PP-binding
- tmlS (CBK62720.1; 241 aa, - strand). predicted role: biosynthetic, additional; domain order PKS_KR
- tmlQ (CBK62721.1; 445 aa, - strand). predicted role: biosynthetic, additional; domain order AMP-binding
- tmlM (CBK62722.1; 1048 aa, - strand)
- tmlA (CBK62723.1; 374 aa, + strand). predicted role: other
- tmpA (CBK62724.1; 3010 aa, + strand). predicted role: biosynthetic; domain order PKS_KS(Trans-AT-KS) - ACP - PKS_KS(Trans-AT-KS) - Trans-AT_docking - PKS_KR - ACP - PKS_KS(Trans-AT-KS) - Trans-AT_docking - ACP_beta - ACP_beta - ACP_beta
- tacpC (CBK62725.1; 88 aa, + strand). predicted role: biosynthetic, additional; domain order PKS_PP
- tmlG (CBK62726.1; 405 aa, + strand). predicted role: biosynthetic; domain order PKS_KS(Trans-AT-KS)
- tmlH (CBK62727.1; 421 aa, + strand). predicted role: biosynthetic; domains Chal_sti_synt_N
- tmlJ (CBK62728.1; 255 aa, + strand). predicted role: biosynthetic, additional; domain order ECH
- tmpE (CBK62729.1; 1444 aa, + strand). predicted role: biosynthetic; domain order ECH - PKS_KS(Trans-AT-KS) - Trans-AT_docking
- tmlL (CBK62730.1; 277 aa, + strand). predicted role: biosynthetic, additional; domains PF00561
- tmpB (CBK62731.1; 2750 aa, + strand). predicted role: biosynthetic; domain order PKS_KS(Trans-AT-KS) - Trans-AT_docking - PKS_DH2 - PKS_KR - ACP - PP-binding - PP-binding - PP-binding - PKS_KS(Trans-AT-KS) - Trans-AT_docking - Thioesterase
- tmpC (CBK62732.1; 1117 aa, + strand). predicted role: biosynthetic; domain order PKS_AT - PKS_AT
- tmpD (CBK62733.1; 6693 aa, + strand). predicted role: biosynthetic; domain order PKS_KS(Trans-AT-KS) - PKS_KR - cMT - ACP_beta - PKS_KS(Trans-AT-KS) - Trans-AT_docking - PKS_DH2 - PKS_KR - PKS_PP - PKS_KS(Trans-AT-KS) - Trans-AT_docking - PKS_DH2 - PKS_KR - cMT - ACP_beta - PP-binding - ACP_beta - PKS_KS(Trans-AT-KS) - Trans-AT_docking - PKS_KR - PP-binding
- tmlB (CBK62734.1; 307 aa, + strand). predicted role: biosynthetic, additional
- tmlC (CBK62735.1; 379 aa, + strand). predicted role: biosynthetic, additional
- tmlF (CBK62736.1; 350 aa, + strand). predicted role: biosynthetic, additional; domain order NAD_binding_4
- tmlP (CBK62737.1; 306 aa, - strand)
- tmlO (CBK62738.1; 450 aa, - strand): cytochrome P450. predicted role: biosynthetic, additional; domains p450
- tmlU (CBK62739.1; 654 aa, - strand). predicted role: biosynthetic, additional; domain order AMP-binding
- tmlY (CBK62740.1; 176 aa, - strand)
- tmuA (CBK62741.1; 360 aa, - strand)
- tacpA (CBK62742.1; 93 aa, + strand). predicted role: biosynthetic, additional; domain order PP-binding
- tmuB (CBK62743.1; 264 aa, + strand). predicted role: biosynthetic, additional; domains PhyH
- tmlW (CBK62744.1; 467 aa, + strand)
- tmlZ (CBK62745.1; 127 aa, + strand)
- holA (CBK62746.1; 1122 aa, + strand). predicted role: biosynthetic; domain order Heterocyclization - AMP-binding - PCP
- holB (CBK62747.1; 541 aa, + strand)
- holC (CBK62748.1; 247 aa, + strand). predicted role: biosynthetic, additional; domain order Thioesterase
- holD (CBK62749.1; 378 aa, + strand). predicted role: biosynthetic, additional; domains Acyl-CoA_dh_N, Acyl-CoA_dh_M, Acyl-CoA_dh_1
- holE (CBK62750.1; 294 aa, + strand)
- holF (CBK62751.1; 154 aa, + strand)
- holG (CBK62752.1; 196 aa, + strand). predicted role: biosynthetic, additional; domains Flavoprotein
- holH (CBK62753.1; 1036 aa, + strand)

Assembly line
Module Unk01 on holA (NRPS type1): adenylation selecting cysteine [Structure-based inference; Sequence-based prediction; Knock-out studies]

References: PMID 21483852